Branched-chain fatty acid metabolism in Mus musculus (Mouse)

Class: Lipid metabolism

Member: ATP-binding cassette sub-family D member 3, gene Abcd3, UniProt P55096, EC 3.1.2.-, 7.6.2.-
  a long-chain fatty acyl-CoA + H2O => a long-chain fatty acid + CoA + H(+) [RHEA:67680]
  a long-chain fatty acid(in) + ATP + H2O => a long-chain fatty acid(out) + ADP + phosphate + H(+) [RHEA:67684]
  a very long-chain fatty acyl-CoA + H2O => a very long-chain fatty acid + CoA + H(+) [RHEA:67072]
  a very long-chain fatty acid(in) + ATP + H2O => a very long-chain fatty acid(out) + ADP + phosphate + H(+) [RHEA:67080]
  phytanoyl-CoA + H2O => 3,7,11,15-tetramethylhexadecanoate + CoA + H(+) [RHEA:40419]
  3,7,11,15-tetramethylhexadecanoate(in) + ATP + H2O => 3,7,11,15-tetramethylhexadecanoate(out) + ADP + phosphate + H(+) [RHEA:86875]
  pristanoyl-CoA + H2O => 2,6,10,14-tetramethylpentadecanoate + CoA + H(+) [RHEA:40415]
  2,6,10,14-tetramethylpentadecanoate(in) + ATP + H2O => 2,6,10,14-tetramethylpentadecanoate(out) + ADP + phosphate + H(+) [RHEA:67688]
  hexadecanedioyl-CoA + H2O => hexadecanedioate + CoA + H(+) [RHEA:67696]
  hexadecanedioate(in) + ATP + H2O = hexadecanedioate(out) + ADP + phosphate + H(+) [RHEA:67692]
  (5Z,8Z,11Z,14Z,17Z)-eicosapentaenoyl-CoA + H2O => (5Z,8Z,11Z,14Z,17Z)-eicosapentaenoate + CoA + H(+) [RHEA:67712]
  (5Z,8Z,11Z,14Z,17Z)-eicosapentaenoate(in) + ATP + H2O => (5Z,8Z,11Z,14Z,17Z)-eicosapentaenoate(out) + ADP + phosphate + H(+) [RHEA:67708]
  (4Z,7Z,10Z,13Z,16Z,19Z)-docosahexaenoyl-CoA + H2O => (4Z,7Z,10Z,13Z,16Z,19Z)-docosahexaenoate + CoA + H(+) [RHEA:67700]
  (4Z,7Z,10Z,13Z,16Z,19Z)-docosahexaenoate(in) + ATP + H2O => (4Z,7Z,10Z,13Z,16Z,19Z)-docosahexaenoate(out) + ADP + phosphate + H(+) [RHEA:67704]
  docosanoate + CoA + H(+) => docosanoyl-CoA + H2O [RHEA:40783]
  docosanoate(in) + ATP + H2O => docosanoate(out) + ADP + phosphate + H(+) [RHEA:67092]
  tetracosanoyl-CoA + H2O => tetracosanoate + CoA + H(+) [RHEA:40787]
  tetracosanoate(in) + ATP + H2O => tetracosanoate(out) + ADP + phosphate + H(+) [RHEA:67088]
  hexacosanoyl-CoA + H2O => hexacosanoate + CoA + H(+) [RHEA:40791]
  hexacosanoate(in) + ATP + H2O => hexacosanoate(out) + ADP + phosphate + H(+) [RHEA:67084]
  Location: Peroxisome membrane; Multi-pass membrane protein
  Evidence for the pathway: by similarity
